# rsmF

Organism: Escherichia coli K-12 MG1655
Source: RegulonDB 14.5
Location: 1920223-1921662, forward strand
Promoter sequences: the transcription start is the capital letter

Genes in order:
1. rsmF (b1835): 16S rRNA m5C1407 and tRNA-Tyr m5C49 methyltransferase

Transcription units:
- rsmF; repressed by Nac. Weak evidence.
